MNXR168552: reaction in the MetaNetX namespace

Reaction: a 1-acyl-sn-glycero-3-phosphocholine + a 1-acyl-sn-glycero-3-phospho-(1D-myo-inositol) = a 1,2-diacyl-sn-glycero-3-phospho-(1D-myo-inositol) + sn-glycerol 3-phosphocholine
Not balanced or not checked.
Compounds:
- a 1-acyl-sn-glycero-3-phosphocholine (MNXM1108002; chebi:58168), C9H19NO7P*, charge 0, SMILES [*]C(=O)OC[C@@H](O)COP(=O)([O-])OCC[N+](C)(C)C
- a 1-acyl-sn-glycero-3-phospho-(1D-myo-inositol) (MNXM1370030; chebi:64771), C10H17O12P*, charge -1, SMILES [*]C(=O)OC[C@@H](O)COP(=O)([O-])O[C@@H]1[C@H](O)[C@H](O)[C@@H](O)[C@H](O)[C@H]1O
- a 1,2-diacyl-sn-glycero-3-phospho-(1D-myo-inositol) (MNXM1364165; chebi:57880), C11H16O13P*2, charge -1, SMILES [*]C(=O)OC[C@H](COP(=O)([O-])O[C@@H]1[C@H](O)[C@H](O)[C@@H](O)[C@H](O)[C@H]1O)OC([*])=O
- sn-glycerol 3-phosphocholine (MNXM1369256; chebi:16870), C8H20NO6P, charge 0, SMILES C[N+](C)(C)CCOP(=O)([O-])OC[C@H](O)CO

The same reaction in each source database:
- Rhea 44652: a 1-acyl-sn-glycero-3-phospho-(1D-myo-inositol) + a 1-acyl-sn-glycero-3-phosphocholine = a 1,2-diacyl-sn-glycero-3-phospho-(1D-myo-inositol) + sn-glycerol 3-phosphocholine
